ZNF335 (zinc finger protein 335)
Homo sapiens, CollecTRI

Content: signed transcription factor to target gene interactions collected from curated and text-mined resources

Activated targets (2):
- HOXA1 (homeobox A1): GEREDB; PMID 19131338
- SOX9 (SRY-box transcription factor 9): GEREDB; PMID 19131338

Targets with no sign in the literature, counted as activated by default (6):
- TAC1 (tachykinin precursor 1): ExTRI; PMID 9921270
- ISCU (iron-sulfur cluster assembly enzyme): ExTRI; PMID 1880804
- S100A9 (S100 calcium binding protein A9): ExTRI; PMID 1880804
- CSN2 (casein beta): ExTRI; PMID 12522100
- REST (RE1 silencing transcription factor): TRRUST; PMID 23178126
- COPS2 (COP9 signalosome subunit 2): ExTRI; PMID 12522100
